alisol A 24-acetate
Mus musculus, Comparative Toxicogenomics Database, MeSH C457233

Interactions in context:
- alisol A 24-acetate inhibits the reaction [[Methionine deficiency co-treated with Choline deficiency] results in increased expression of ACACA protein] (PMID 27773935)
- pregna-4,17-diene-3,16-dione inhibits the reaction [alisol A 24-acetate inhibits the reaction [[Methionine deficiency co-treated with Choline deficiency] results in increased expression of ACACA protein]] (PMID 27773935)
- alisol A 24-acetate inhibits the reaction [[Methionine deficiency co-treated with Choline deficiency] results in decreased expression of ACADS mRNA] (PMID 27773935)
- pregna-4,17-diene-3,16-dione inhibits the reaction [alisol A 24-acetate inhibits the reaction [[Methionine deficiency co-treated with Choline deficiency] results in decreased expression of ACADS mRNA]] (PMID 27773935)
- alisol A 24-acetate inhibits the reaction [[Choline deficiency co-treated with Methionine deficiency] results in increased expression of ACTA2 mRNA] (PMID 29883724)
- alisol A 24-acetate inhibits the reaction [[Choline deficiency co-treated with Methionine deficiency] results in increased expression of ACTA2 protein] (PMID 29883724)
- alisol A 24-acetate inhibits the reaction [[Methionine deficiency co-treated with Choline deficiency] results in increased expression of ACTA2 mRNA] (PMID 27773935)
- alisol A 24-acetate inhibits the reaction [[Methionine deficiency co-treated with Choline deficiency] results in increased expression of APOC3 mRNA] (PMID 27773935)
- alisol A 24-acetate inhibits the reaction [[Choline deficiency co-treated with Methionine deficiency] results in increased expression of CCL2 mRNA] (PMID 29883724)
- alisol A 24-acetate inhibits the reaction [[Choline deficiency co-treated with Methionine deficiency] results in increased expression of CCL2 protein] (PMID 29883724)
- alisol A 24-acetate inhibits the reaction [[Methionine deficiency co-treated with Choline deficiency] results in increased expression of CCL2 mRNA] (PMID 27773935)
- alisol A 24-acetate inhibits the reaction [[Methionine deficiency co-treated with Choline deficiency] results in increased expression of CCL2 protein] (PMID 27773935)
- Chenodeoxycholic Acid affects the reaction [alisol A 24-acetate inhibits the reaction [[Choline deficiency co-treated with Methionine deficiency] results in increased expression of CCL2 mRNA]] (PMID 29883724)
- alisol A 24-acetate inhibits the reaction [[Methionine deficiency co-treated with Choline deficiency] results in increased expression of COL1A1 mRNA] (PMID 27773935)
- alisol A 24-acetate inhibits the reaction [[Methionine deficiency co-treated with Choline deficiency] results in increased expression of COL1A2 mRNA] (PMID 27773935)
- alisol A 24-acetate inhibits the reaction [[Methionine deficiency co-treated with Choline deficiency] results in decreased expression of CPT1A mRNA] (PMID 27773935)
- pregna-4,17-diene-3,16-dione inhibits the reaction [alisol A 24-acetate inhibits the reaction [[Methionine deficiency co-treated with Choline deficiency] results in decreased expression of CPT1A mRNA]] (PMID 27773935)
- alisol A 24-acetate inhibits the reaction [[Methionine deficiency co-treated with Choline deficiency] results in increased expression of CXCL1 protein] (PMID 27773935)
- alisol A 24-acetate inhibits the reaction [[Methionine deficiency co-treated with Choline deficiency] results in increased expression of FASN protein] (PMID 27773935)
- pregna-4,17-diene-3,16-dione inhibits the reaction [alisol A 24-acetate inhibits the reaction [[Methionine deficiency co-treated with Choline deficiency] results in increased expression of FASN protein]] (PMID 27773935)
- alisol A 24-acetate inhibits the reaction [[Methionine deficiency co-treated with Choline deficiency] results in increased expression of GPT protein] (PMID 27773935)
- alisol A 24-acetate inhibits the reaction [[Choline deficiency co-treated with Methionine deficiency] results in increased expression of IL1B mRNA] (PMID 29883724)
- alisol A 24-acetate inhibits the reaction [[Choline deficiency co-treated with Methionine deficiency] results in increased expression of IL1B protein] (PMID 29883724)
- Chenodeoxycholic Acid affects the reaction [alisol A 24-acetate inhibits the reaction [[Choline deficiency co-treated with Methionine deficiency] results in increased expression of IL1B mRNA]] (PMID 29883724)
- alisol A 24-acetate inhibits the reaction [[Choline deficiency co-treated with Methionine deficiency] results in increased expression of IL6 mRNA] (PMID 29883724)
- alisol A 24-acetate inhibits the reaction [[Methionine deficiency co-treated with Choline deficiency] results in decreased expression of LPL mRNA] (PMID 27773935)
- pregna-4,17-diene-3,16-dione inhibits the reaction [alisol A 24-acetate inhibits the reaction [[Methionine deficiency co-treated with Choline deficiency] results in decreased expression of LPL mRNA]] (PMID 27773935)
- alisol A 24-acetate inhibits the reaction [[Methionine deficiency co-treated with Choline deficiency] results in increased expression of MMP2 mRNA] (PMID 27773935)
- alisol A 24-acetate inhibits the reaction [[Methionine deficiency co-treated with Choline deficiency] results in decreased expression of PPARA mRNA] (PMID 27773935)
- pregna-4,17-diene-3,16-dione inhibits the reaction [alisol A 24-acetate inhibits the reaction [[Methionine deficiency co-treated with Choline deficiency] results in decreased expression of PPARA mRNA]] (PMID 27773935)
- alisol A 24-acetate inhibits the reaction [[Methionine deficiency co-treated with Choline deficiency] results in increased expression of SCD1 protein] (PMID 27773935)
- pregna-4,17-diene-3,16-dione inhibits the reaction [alisol A 24-acetate inhibits the reaction [[Methionine deficiency co-treated with Choline deficiency] results in increased expression of SCD1 protein]] (PMID 27773935)
- alisol A 24-acetate inhibits the reaction [[Methionine deficiency co-treated with Choline deficiency] results in increased expression of SREBF1 protein] (PMID 27773935)
- pregna-4,17-diene-3,16-dione inhibits the reaction [alisol A 24-acetate inhibits the reaction [[Methionine deficiency co-treated with Choline deficiency] results in increased expression of SREBF1 protein]] (PMID 27773935)
- alisol A 24-acetate inhibits the reaction [[Choline deficiency co-treated with Methionine deficiency] results in increased expression of TGFB1 mRNA] (PMID 29883724)
- alisol A 24-acetate inhibits the reaction [[Choline deficiency co-treated with Methionine deficiency] results in increased expression of TGFB1 protein] (PMID 29883724)
- alisol A 24-acetate inhibits the reaction [[Methionine deficiency co-treated with Choline deficiency] results in increased expression of TGFB1 mRNA] (PMID 27773935)
- Chenodeoxycholic Acid inhibits the reaction [alisol A 24-acetate inhibits the reaction [[Choline deficiency co-treated with Methionine deficiency] results in increased expression of TGFB1 mRNA]] (PMID 29883724)
- alisol A 24-acetate inhibits the reaction [[Choline deficiency co-treated with Methionine deficiency] results in increased expression of TIMP1 mRNA] (PMID 29883724)
- alisol A 24-acetate inhibits the reaction [[Methionine deficiency co-treated with Choline deficiency] results in increased expression of TIMP1 mRNA] (PMID 27773935)
- Chenodeoxycholic Acid affects the reaction [alisol A 24-acetate inhibits the reaction [[Choline deficiency co-treated with Methionine deficiency] results in increased expression of TIMP1 mRNA]] (PMID 29883724)

Effects on cell and tissue processes:
- alisol A 24-acetate inhibits the reaction [[Choline deficiency co-treated with Methionine deficiency] results in increased cholesterol biosynthetic process], in Serum (PMID 29883724)
- alisol A 24-acetate inhibits the reaction [[Methionine deficiency co-treated with Choline deficiency] results in increased cholesterol biosynthetic process], in Serum (PMID 27773935)
- Chenodeoxycholic Acid affects the reaction [alisol A 24-acetate inhibits the reaction [[Choline deficiency co-treated with Methionine deficiency] results in increased cholesterol biosynthetic process]], in Liver (PMID 29883724)
- alisol A 24-acetate inhibits the reaction [[Choline deficiency co-treated with Methionine deficiency] results in increased inflammatory response], in Liver (PMID 29883724)
- alisol A 24-acetate inhibits the reaction [[Methionine deficiency co-treated with Choline deficiency] results in increased leukocyte migration involved in inflammatory response], in Liver (PMID 27773935)
- alisol A 24-acetate inhibits the reaction [[Methionine deficiency co-treated with Choline deficiency] results in increased lipid droplet formation], in Liver (PMID 27773935)
- alisol A 24-acetate inhibits the reaction [[Choline deficiency co-treated with Methionine deficiency] results in increased reactive oxygen species biosynthetic process], in Liver (PMID 29883724)
- alisol A 24-acetate inhibits the reaction [[Choline deficiency co-treated with Methionine deficiency] results in increased triglyceride biosynthetic process], in Serum (PMID 29883724)
- alisol A 24-acetate inhibits the reaction [[Choline deficiency co-treated with Methionine deficiency] results in increased triglyceride biosynthetic process], in Liver (PMID 29883724)
- alisol A 24-acetate inhibits the reaction [[Methionine deficiency co-treated with Choline deficiency] results in increased triglyceride biosynthetic process], in Serum (PMID 27773935)
- Chenodeoxycholic Acid affects the reaction [alisol A 24-acetate inhibits the reaction [[Choline deficiency co-treated with Methionine deficiency] results in increased triglyceride biosynthetic process]], in Serum (PMID 29883724)
